Slc6a1 (MGI:MGI:95627)
GO-CAM causal activity model. Organism: Mus musculus.

Other statements:
- Slc6a1 (located in axon) [PMID 15479642]
- Slc6a1 (located in plasma membrane (part of amacrine cell; part of retina)) [PMID 17724084]